T Cell Signaling and Gene Regulation Defects in Systemic Lupus Erythematosus (SLE)
Pathogenesis of Human Systemic Lupus Erythematosus: A Cellular Perspective. Vaishali R. Moulton, et al. Trends Mol Med. ;23(7):615-635. PMC5650102, Figure 2

T Cell Signaling and Gene Regulation Defects in Systemic Lupus Erythematosus (SLE). In SLE patients, increased protein phosphatase 2A (PP2A) levels and activity in T cells suppresses Ets-like-factor-1 (ELF-1), a transcriptional enhancer of the CD3ζ chain and a repressor of the FcεRIγ (Fcγ) chain. TCR/CD3 complex rewiring, via replacement of CD3ζ with Fcγ, results in increased calcium responses, enhancing the activity of calcium/calmodulin-dependent protein kinase IV (CaMKIV), which in turn increases the binding of cAMP response element modulator (CREMα) and inducible cAMP early repressor (ICER). CREMα is also activated by ERα, and is recruited to the IL17A and IL2 promoters, enhancing and repressing their transcription, respectively [,]. It is known that CaMIV activity is enhanced by the presence of costimulatory molecules such as ICOS in preformed lipid-rafts containing the TCR, which can lead to activation of the PI3K/mTOR pathway; enhanced activity of protein phosphatase 2A (PP2A) and SHP2 suppresses the MAPK–DNMT1 pathway and dephosphorylates cAMP-responsive element-binding protein 1 (CREB), resulting in suppression of IL2 transcription []. PP2A also acts through Rho-associated protein kinase (ROCK) to enhance binding of the IL17 transcription enhancer interferon regulatory factor 4 (IRF4); signaling through CD44 also activates ROCK, which promotes cell migration and binding of IRF4 to the IL17 promoter [,]. TLRs and SLAMF signaling can activate the transcription factors NF-κB and NFAT, and this contributes to the transcription of proinflammatory cytokines []. In addition, pro-inflammatory cytokines IL-6, IL-21, and IL-23 cause downstream activation of STAT3 transcriptional targets, including IL17 and BCL6, contributing to inflammation and supporting antibody production from B cells Abbreviations: [,]. ER, estrogen receptor; ICOS, inducible T cell costimulator; SHP2, Src homology 2 domain containing phosphotyrosine phosphatase 2; TCR, T cell receptor; Tfh, T follicular helper cells; TLR, Toll-like receptor.

Text mining of the figure suggests these Homo sapiens genes: SLAMF6, CD44, ICOS, TLR2, MTOR, DNMT1, IRF4, STAT3, BCL6
